JURGEN_LED1_STELE_ROOT_UP
Arabidopsis thaliana, PlantGSEA

LED 1 (up, stele only) in root tissue cluster (Arabidopsis) (TableS4 PubmedID:15918878)

Collection: Literature

Genes (43):
- AGL12 (AGAMOUS-like 12)
- AIF1 (AtBS1(activation-tagged BRI1 suppressor 1)-interacting factor 1)
- AT1G61660 (basic helix-loop-helix (bHLH) DNA-binding superfamily protein)
- AT1G64620 (Dof-type zinc finger DNA-binding family protein)
- AT1G68810 (basic helix-loop-helix (bHLH) DNA-binding superfamily protein)
- AT1G69580 (Homeodomain-like superfamily protein)
- AT2G28810 (Dof-type zinc finger DNA-binding family protein)
- AT3G06590 (basic helix-loop-helix (bHLH) DNA-binding superfamily protein)
- AT3G43430 (RING/U-box superfamily protein)
- AT4G24060 (Dof-type zinc finger DNA-binding family protein)
- AT4G28140 (Integrase-type DNA-binding superfamily protein)
- AT5G07580 (ethylene-responsive transcription factor)
- AT5G42200 (RING/U-box superfamily protein)
- ATHB-15 (Homeobox-leucine zipper family protein / lipid-binding START domain-containing protein)
- BHLH32 (basic helix-loop-helix 32)
- bZIP5 (basic leucine-zipper 5)
- bZIP6 (basic leucine-zipper 6)
- BZIP9 (basic leucine zipper 9)
- DAG1 (Dof-type zinc finger DNA-binding family protein)
- DAG2 (Dof-type zinc finger DNA-binding family protein)
- DOF2 (DOF zinc finger protein 2)
- GT2 (Duplicated homeodomain-like superfamily protein)
- HB-8 (homeobox-leucine zipper protein ATHB-8)
- HB40 (homeobox protein 40)
- KNAT7 (homeobox knotted-like protein)
- LRX1 (leucine-rich repeat/extensin 1)
- MYB43 (myb domain protein 43)
- MYB46 (myb domain protein 46)
- MYB63 (myb domain protein 63)
- NAC076 (NAC domain containing protein 76)
- NAC083 (NAC domain containing protein 83)
- NAC096 (NAC domain containing protein 96)
- PHB (Homeobox-leucine zipper family protein / lipid-binding START domain-containing protein)
- PHV (Homeobox-leucine zipper family protein / lipid-binding START domain-containing protein)
- RAP2.11 (uncharacterized protein)
- RD26 (NAC (No Apical Meristem) domain transcriptional regulator superfamily protein)
- REV (Homeobox-leucine zipper family protein / lipid-binding START domain-containing protein)
- TCP14 (TEOSINTE BRANCHED, cycloidea and PCF (TCP) 14)
- TMO6 (TARGET OF MONOPTEROS 6)
- UNE12 (basic helix-loop-helix (bHLH) DNA-binding superfamily protein)
- VND7 (vascular related NAC-domain protein 7)
- XCP1 (xylem cysteine peptidase 1)
- ZAP1 (zinc-dependent activator protein-1)
